Type: protein
Organism: Homo sapiens

Curated causal relations that act on it:
- Ub:E2 (complex: E2 conjugating enzyme, Ubiquitin) up-regulates the activity of [this protein] by ubiquitination.
  Evidence (PMID 34199813; Homo sapiens): The ubiquitination process is mediated sequentially by three classes of enzymes consisting of a Ub-activating enzyme E1, a Ub-conjugating enzyme E2, and a Ub ligase E3. Ub is first activated by E1 in an adenosine 5′-triphosphate (ATP)-dependent manner t

Regulated entity: RMND5B
Identifier: Q96G75
Protein name: E3 ubiquitin-protein transferase RMND5B